An enzyme

Reaction
3-alpha(S)-strictosidine + H2O = tryptamine + secologanin

Reactions in KEGG
3-alpha(S)-Strictosidine + H2O <=> Tryptamine + Secologanin (R03738)

Substrates
3-alpha(S)-strictosidine; H2O

Products
tryptamine; secologanin

Pathways
Indole alkaloid biosynthesis (map00901)
Metabolic pathways (map01100)
Biosynthesis of secondary metabolites (map01110)

The enzyme described above: strictosidine synthase
EC 3.5.99.13
Class: Hydrolases > Acting on carbon-nitrogen bonds, other than peptide bonds > In other compounds
Systematic name: 3-alpha(S)-strictosidine tryptamine-hydrolase (secologanin-forming)
Also called: strictosidine synthetase; STR; 3-alpha(S)-strictosidine tryptamine-lyase; 3-alpha(S)-strictosidine tryptamine-lyase (secologanin-forming)

Comment
Catalyses a Pictet-Spengler reaction between the aldehyde group of secologanin and the amino group of tryptamine [4,5]. Involved in the biosynthesis of the monoterpenoid indole alkaloids.

Orthologs
strictosidine synthase (STR1, K01757): Arabidopsis SS3, AT1G74010, SS2

History
EC 3.5.99.13 created 1990 as EC 4.3.3.2, transferred 2024 to EC 3.5.99.13

References
Treimer JF and Zenk MH. Purification and properties of strictosidine synthase, the key enzyme in indole alkaloid formation. Eur J Biochem 101:225-33 (1979) PMID:510306
Kutchan TM. Strictosidine: from alkaloid to enzyme to gene. Phytochemistry 32:493-506 (1993) PMID:7763429
de Waal A et al. Strictosidine synthase from Catharanthus roseus: purification and characterization of multiple forms. Biochem J 306 ( Pt 2):571-80 (1995) PMID:7887913
Ruppert M et al. Functional expression of an ajmaline pathway-specific esterase from Rauvolfia in a novel plant-virus expression system. Planta 222:888-98 (2005) PMID:16133216
McCoy E et al. Substrate specificity of strictosidine synthase. Bioorg Med Chem Lett 16:2475-8 (2006) PMID:16481164
Ma X et al. The structure of Rauvolfia serpentina strictosidine synthase is a novel six-bladed beta-propeller fold in plant proteins. Plant Cell 18:907-20 (2006) PMID:16531499
